Glycerophospholipid metabolism in Saccharomyces cerevisiae S288C (part 4 of 4)
Subsystem of yeast-GEM, a genome-scale metabolic model of Saccharomyces cerevisiae S288C, version 9.1.1. It holds 471 reactions and 32 genes.

reaction | equation | compartment | EC | gene rule | PMID
r_2486: PS decarboxylase (1-18:0, 2-18:1), vacuolar membrane | phosphatidyl-L-serine (1-18:0, 2-18:1) => CO2 + phosphatidylethanolamine (1-18:0, 2-18:1) | vacuolar membrane | 4.1.1.65 | PSD2 | 22345606
r_2487: PS decarboxylase (1-18:1, 2-18:1), vacuolar membrane | phosphatidyl-L-serine (1-18:1, 2-18:1) => CO2 + phosphatidylethanolamine (1-18:1, 2-18:1) | vacuolar membrane | 4.1.1.65 | PSD2 | 22345606
r_2512: DAG kinase (1-16:0, 2-16:1), ER membrane | H+ + diglyceride (1-16:0, 2-16:1) + CTP => phosphatidate (1-16:0, 2-16:1) + CDP | endoplasmic reticulum membrane | 2.7.1.174 | DGK1 | 22345606
r_2432: CDP-diacylglycerol synthase (1-16:0, 2-16:1), ER membrane | H+ + phosphatidate (1-16:0, 2-16:1) + CTP <=> diphosphate + CDP-diacylglycerol (1-16:0, 2-16:1) | endoplasmic reticulum membrane | 2.7.7.41 | CDS1 | 22345606
r_2446: PS synthase (1-16:0, 2-16:1), ER membrane | CDP-diacylglycerol (1-16:0, 2-16:1) + L-serine => 2 H+ + CMP + phosphatidyl-L-serine (1-16:0, 2-16:1) | endoplasmic reticulum membrane | 2.7.8.8 | CHO1 | 22345606
r_2513: DAG kinase (1-16:1, 2-16:1), ER membrane | H+ + diglyceride (1-16:1, 2-16:1) + CTP => phosphatidate (1-16:1, 2-16:1) + CDP | endoplasmic reticulum membrane | 2.7.1.174 | DGK1 | 22345606
r_2433: CDP-diacylglycerol synthase (1-16:1, 2-16:1), ER membrane | H+ + phosphatidate (1-16:1, 2-16:1) + CTP <=> diphosphate + CDP-diacylglycerol (1-16:1, 2-16:1) | endoplasmic reticulum membrane | 2.7.7.41 | CDS1 | 22345606
r_2447: PS synthase (1-16:1, 2-16:1), ER membrane | CDP-diacylglycerol (1-16:1, 2-16:1) + L-serine => 2 H+ + CMP + phosphatidyl-L-serine (1-16:1, 2-16:1) | endoplasmic reticulum membrane | 2.7.8.8 | CHO1 | 22345606
r_2514: DAG kinase (1-18:0, 2-16:1), ER membrane | H+ + diglyceride (1-18:0, 2-16:1) + CTP => phosphatidate (1-18:0, 2-16:1) + CDP | endoplasmic reticulum membrane | 2.7.1.174 | DGK1 | 22345606
r_2434: CDP-diacylglycerol synthase (1-18:0, 2-16:1), ER membrane | H+ + phosphatidate (1-18:0, 2-16:1) + CTP <=> diphosphate + CDP-diacylglycerol (1-18:0, 2-16:1) | endoplasmic reticulum membrane | 2.7.7.41 | CDS1 | 22345606
r_2448: PS synthase (1-18:0, 2-16:1), ER membrane | CDP-diacylglycerol (1-18:0, 2-16:1) + L-serine => 2 H+ + CMP + phosphatidyl-L-serine (1-18:0, 2-16:1) | endoplasmic reticulum membrane | 2.7.8.8 | CHO1 | 22345606
r_2515: DAG kinase (1-18:1, 2-16:1), ER membrane | H+ + diglyceride (1-18:1, 2-16:1) + CTP => phosphatidate (1-18:1, 2-16:1) + CDP | endoplasmic reticulum membrane | 2.7.1.174 | DGK1 | 22345606
r_2435: CDP-diacylglycerol synthase (1-18:1, 2-16:1), ER membrane | H+ + phosphatidate (1-18:1, 2-16:1) + CTP <=> diphosphate + CDP-diacylglycerol (1-18:1, 2-16:1) | endoplasmic reticulum membrane | 2.7.7.41 | CDS1 | 22345606
r_2449: PS synthase (1-18:1, 2-16:1), ER membrane | CDP-diacylglycerol (1-18:1, 2-16:1) + L-serine => 2 H+ + CMP + phosphatidyl-L-serine (1-18:1, 2-16:1) | endoplasmic reticulum membrane | 2.7.8.8 | CHO1 | 22345606
r_2516: DAG kinase (1-16:0, 2-18:1), ER membrane | H+ + diglyceride (1-16:0, 2-18:1) + CTP => phosphatidate (1-16:0, 2-18:1) + CDP | endoplasmic reticulum membrane | 2.7.1.174 | DGK1 | 22345606
r_2436: CDP-diacylglycerol synthase (1-16:0, 2-18:1), ER membrane | H+ + phosphatidate (1-16:0, 2-18:1) + CTP <=> diphosphate + CDP-diacylglycerol (1-16:0, 2-18:1) | endoplasmic reticulum membrane | 2.7.7.41 | CDS1 | 22345606
r_2450: PS synthase (1-16:0, 2-18:1), ER membrane | CDP-diacylglycerol (1-16:0, 2-18:1) + L-serine => 2 H+ + CMP + phosphatidyl-L-serine (1-16:0, 2-18:1) | endoplasmic reticulum membrane | 2.7.8.8 | CHO1 | 22345606
r_2517: DAG kinase (1-16:1, 2-18:1), ER membrane | H+ + diglyceride (1-16:1, 2-18:1) + CTP => phosphatidate (1-16:1, 2-18:1) + CDP | endoplasmic reticulum membrane | 2.7.1.174 | DGK1 | 22345606
r_2437: CDP-diacylglycerol synthase (1-16:1, 2-18:1), ER membrane | H+ + phosphatidate (1-16:1, 2-18:1) + CTP <=> diphosphate + CDP-diacylglycerol (1-16:1, 2-18:1) | endoplasmic reticulum membrane | 2.7.7.41 | CDS1 | 22345606
r_2451: PS synthase (1-16:1, 2-18:1), ER membrane | CDP-diacylglycerol (1-16:1, 2-18:1) + L-serine => 2 H+ + CMP + phosphatidyl-L-serine (1-16:1, 2-18:1) | endoplasmic reticulum membrane | 2.7.8.8 | CHO1 | 22345606
r_2518: DAG kinase (1-18:0, 2-18:1), ER membrane | H+ + diglyceride (1-18:0, 2-18:1) + CTP => phosphatidate (1-18:0, 2-18:1) + CDP | endoplasmic reticulum membrane | 2.7.1.174 | DGK1 | 22345606
r_2438: CDP-diacylglycerol synthase (1-18:0, 2-18:1), ER membrane | H+ + phosphatidate (1-18:0, 2-18:1) + CTP <=> diphosphate + CDP-diacylglycerol (1-18:0, 2-18:1) | endoplasmic reticulum membrane | 2.7.7.41 | CDS1 | 22345606
r_2452: PS synthase (1-18:0, 2-18:1), ER membrane | CDP-diacylglycerol (1-18:0, 2-18:1) + L-serine => 2 H+ + CMP + phosphatidyl-L-serine (1-18:0, 2-18:1) | endoplasmic reticulum membrane | 2.7.8.8 | CHO1 | 22345606
r_2519: DAG kinase (1-18:1, 2-18:1), ER membrane | H+ + diglyceride (1-18:1, 2-18:1) + CTP => phosphatidate (1-18:1, 2-18:1) + CDP | endoplasmic reticulum membrane | 2.7.1.174 | DGK1 | 22345606
r_2439: CDP-diacylglycerol synthase (1-18:1, 2-18:1), ER membrane | H+ + phosphatidate (1-18:1, 2-18:1) + CTP <=> diphosphate + CDP-diacylglycerol (1-18:1, 2-18:1) | endoplasmic reticulum membrane | 2.7.7.41 | CDS1 | 22345606
r_2453: PS synthase (1-18:1, 2-18:1), ER membrane | CDP-diacylglycerol (1-18:1, 2-18:1) + L-serine => 2 H+ + CMP + phosphatidyl-L-serine (1-18:1, 2-18:1) | endoplasmic reticulum membrane | 2.7.8.8 | CHO1 | 22345606
r_2520: ethanolaminephosphotransferase (1-16:0, 2-16:1), ER membrane | diglyceride (1-16:0, 2-16:1) + CDP-ethanolamine => H+ + CMP + phosphatidylethanolamine (1-16:0, 2-16:1) | endoplasmic reticulum membrane | 2.7.8.1, 2.7.8.2 | EPT1 | 22345606
r_2488: PE methyltransferase (1-16:0, 2-16:1), ER membrane | phosphatidylethanolamine (1-16:0, 2-16:1) + S-adenosyl-L-methionine => H+ + S-adenosyl-L-homocysteine + phosphatidyl-N-methylethanolamine (1-16:0, 2-16:1) | endoplasmic reticulum membrane | 2.1.1.17, 2.1.1.71 | CHO2 | 22345606
r_2496: phosphatidyl-N-methylethanolamine methyltransferase (1-16:0, 2-16:1), ER membrane | S-adenosyl-L-methionine + phosphatidyl-N-methylethanolamine (1-16:0, 2-16:1) => H+ + S-adenosyl-L-homocysteine + phosphatidyl-N,N-dimethylethanolamine (1-16:0, 2-16:1) | endoplasmic reticulum membrane | 2.1.1.17, 2.1.1.71 | OPI3 | 22345606
r_2504: phosphatidyl-N,N-dimethylethanolamine methyltransferase (1-16:0, 2-16:1), ER membrane | S-adenosyl-L-methionine + phosphatidyl-N,N-dimethylethanolamine (1-16:0, 2-16:1) => H+ + S-adenosyl-L-homocysteine + phosphatidylcholine (1-16:0, 2-16:1) | endoplasmic reticulum membrane | 2.1.1.17, 2.1.1.71 | OPI3 | 22345606
r_3022: PC phospholipase B (1-16:0, 2-16:1), ER membrane | H2O + phosphatidylcholine (1-16:0, 2-16:1) => H+ + palmitoleate + 1-acylglycerophosphocholine (16:0) | endoplasmic reticulum membrane | 3.1.1.5 | NTE1 | 22345606
r_3030: LPC phospholipase B (16:0), ER membrane | H2O + 1-acylglycerophosphocholine (16:0) => H+ + palmitate + sn-glycero-3-phosphocholine | endoplasmic reticulum membrane | 3.1.1.5 | NTE1 | 22345606
r_2521: ethanolaminephosphotransferase (1-16:1, 2-16:1), ER membrane | diglyceride (1-16:1, 2-16:1) + CDP-ethanolamine => H+ + CMP + phosphatidylethanolamine (1-16:1, 2-16:1) | endoplasmic reticulum membrane | 2.7.8.1, 2.7.8.2 | EPT1 | 22345606
r_2489: PE methyltransferase (1-16:1, 2-16:1), ER membrane | S-adenosyl-L-methionine + phosphatidylethanolamine (1-16:1, 2-16:1) => H+ + S-adenosyl-L-homocysteine + phosphatidyl-N-methylethanolamine (1-16:1, 2-16:1) | endoplasmic reticulum membrane | 2.1.1.17, 2.1.1.71 | CHO2 | 22345606
r_2497: phosphatidyl-N-methylethanolamine methyltransferase (1-16:1, 2-16:1), ER membrane | S-adenosyl-L-methionine + phosphatidyl-N-methylethanolamine (1-16:1, 2-16:1) => H+ + S-adenosyl-L-homocysteine + phosphatidyl-N,N-dimethylethanolamine (1-16:1, 2-16:1) | endoplasmic reticulum membrane | 2.1.1.17, 2.1.1.71 | OPI3 | 22345606
r_2505: phosphatidyl-N,N-dimethylethanolamine methyltransferase (1-16:1, 2-16:1), ER membrane | S-adenosyl-L-methionine + phosphatidyl-N,N-dimethylethanolamine (1-16:1, 2-16:1) => H+ + S-adenosyl-L-homocysteine + phosphatidylcholine (1-16:1, 2-16:1) | endoplasmic reticulum membrane | 2.1.1.17, 2.1.1.71 | OPI3 | 22345606
r_3023: PC phospholipase B (1-16:1, 2-16:1), ER membrane | H2O + phosphatidylcholine (1-16:1, 2-16:1) => H+ + palmitoleate + 1-acylglycerophosphocholine (16:1) | endoplasmic reticulum membrane | 3.1.1.5 | NTE1 | 22345606
r_3031: LPC phospholipase B (16:1), ER membrane | H2O + 1-acylglycerophosphocholine (16:1) => H+ + palmitoleate + sn-glycero-3-phosphocholine | endoplasmic reticulum membrane | 3.1.1.5 | NTE1 | 22345606
r_2522: ethanolaminephosphotransferase (1-18:0, 2-16:1), ER membrane | diglyceride (1-18:0, 2-16:1) + CDP-ethanolamine => H+ + CMP + phosphatidylethanolamine (1-18:0, 2-16:1) | endoplasmic reticulum membrane | 2.7.8.1, 2.7.8.2 | EPT1 | 22345606
r_2490: PE methyltransferase (1-18:0, 2-16:1), ER membrane | S-adenosyl-L-methionine + phosphatidylethanolamine (1-18:0, 2-16:1) => H+ + S-adenosyl-L-homocysteine + phosphatidyl-N-methylethanolamine (1-18:0, 2-16:1) | endoplasmic reticulum membrane | 2.1.1.17, 2.1.1.71 | CHO2 | 22345606
r_2498: phosphatidyl-N-methylethanolamine methyltransferase (1-18:0, 2-16:1), ER membrane | S-adenosyl-L-methionine + phosphatidyl-N-methylethanolamine (1-18:0, 2-16:1) => H+ + S-adenosyl-L-homocysteine + phosphatidyl-N,N-dimethylethanolamine (1-18:0, 2-16:1) | endoplasmic reticulum membrane | 2.1.1.17, 2.1.1.71 | OPI3 | 22345606
r_2506: phosphatidyl-N,N-dimethylethanolamine methyltransferase (1-18:0, 2-16:1), ER membrane | S-adenosyl-L-methionine + phosphatidyl-N,N-dimethylethanolamine (1-18:0, 2-16:1) => H+ + S-adenosyl-L-homocysteine + phosphatidylcholine (1-18:0, 2-16:1) | endoplasmic reticulum membrane | 2.1.1.17, 2.1.1.71 | OPI3 | 22345606
r_3024: PC phospholipase B (1-18:0, 2-16:1), ER membrane | H2O + phosphatidylcholine (1-18:0, 2-16:1) => H+ + palmitoleate + 1-acylglycerophosphocholine (18:0) | endoplasmic reticulum membrane | 3.1.1.5 | NTE1 | 22345606
r_3032: LPC phospholipase B (18:0), ER membrane | H2O + 1-acylglycerophosphocholine (18:0) => H+ + stearate + sn-glycero-3-phosphocholine | endoplasmic reticulum membrane | 3.1.1.5 | NTE1 | 22345606
r_2523: ethanolaminephosphotransferase (1-18:1, 2-16:1), ER membrane | diglyceride (1-18:1, 2-16:1) + CDP-ethanolamine => H+ + CMP + phosphatidylethanolamine (1-18:1, 2-16:1) | endoplasmic reticulum membrane | 2.7.8.1, 2.7.8.2 | EPT1 | 22345606
r_2491: PE methyltransferase (1-18:1, 2-16:1), ER membrane | S-adenosyl-L-methionine + phosphatidylethanolamine (1-18:1, 2-16:1) => H+ + S-adenosyl-L-homocysteine + phosphatidyl-N-methylethanolamine (1-18:1, 2-16:1) | endoplasmic reticulum membrane | 2.1.1.17, 2.1.1.71 | CHO2 | 22345606
r_2499: phosphatidyl-N-methylethanolamine methyltransferase (1-18:1, 2-16:1), ER membrane | S-adenosyl-L-methionine + phosphatidyl-N-methylethanolamine (1-18:1, 2-16:1) => H+ + S-adenosyl-L-homocysteine + phosphatidyl-N,N-dimethylethanolamine (1-18:1, 2-16:1) | endoplasmic reticulum membrane | 2.1.1.17, 2.1.1.71 | OPI3 | 22345606
r_2507: phosphatidyl-N,N-dimethylethanolamine methyltransferase (1-18:1, 2-16:1), ER membrane | S-adenosyl-L-methionine + phosphatidyl-N,N-dimethylethanolamine (1-18:1, 2-16:1) => H+ + S-adenosyl-L-homocysteine + phosphatidylcholine (1-18:1, 2-16:1) | endoplasmic reticulum membrane | 2.1.1.17, 2.1.1.71 | OPI3 | 22345606
r_3025: PC phospholipase B (1-18:1, 2-16:1), ER membrane | H2O + phosphatidylcholine (1-18:1, 2-16:1) => H+ + palmitoleate + 1-acylglycerophosphocholine (18:1) | endoplasmic reticulum membrane | 3.1.1.5 | NTE1 | 22345606
r_3033: LPC phospholipase B (18:1), ER membrane | H2O + 1-acylglycerophosphocholine (18:1) => H+ + oleate + sn-glycero-3-phosphocholine | endoplasmic reticulum membrane | 3.1.1.5 | NTE1 | 22345606
r_2524: ethanolaminephosphotransferase (1-16:0, 2-18:1), ER membrane | diglyceride (1-16:0, 2-18:1) + CDP-ethanolamine => H+ + CMP + phosphatidylethanolamine (1-16:0, 2-18:1) | endoplasmic reticulum membrane | 2.7.8.1, 2.7.8.2 | EPT1 | 22345606
r_2492: PE methyltransferase (1-16:0, 2-18:1), ER membrane | S-adenosyl-L-methionine + phosphatidylethanolamine (1-16:0, 2-18:1) => H+ + S-adenosyl-L-homocysteine + phosphatidyl-N-methylethanolamine (1-16:0, 2-18:1) | endoplasmic reticulum membrane | 2.1.1.17, 2.1.1.71 | CHO2 | 22345606
r_2500: phosphatidyl-N-methylethanolamine methyltransferase (1-16:0, 2-18:1), ER membrane | S-adenosyl-L-methionine + phosphatidyl-N-methylethanolamine (1-16:0, 2-18:1) => H+ + S-adenosyl-L-homocysteine + phosphatidyl-N,N-dimethylethanolamine (1-16:0, 2-18:1) | endoplasmic reticulum membrane | 2.1.1.17, 2.1.1.71 | OPI3 | 22345606
r_2508: phosphatidyl-N,N-dimethylethanolamine methyltransferase (1-16:0, 2-18:1), ER membrane | S-adenosyl-L-methionine + phosphatidyl-N,N-dimethylethanolamine (1-16:0, 2-18:1) => H+ + S-adenosyl-L-homocysteine + phosphatidylcholine (1-16:0, 2-18:1) | endoplasmic reticulum membrane | 2.1.1.17, 2.1.1.71 | OPI3 | 22345606
r_3026: PC phospholipase B (1-16:0, 2-18:1), ER membrane | H2O + phosphatidylcholine (1-16:0, 2-18:1) => H+ + oleate + 1-acylglycerophosphocholine (16:0) | endoplasmic reticulum membrane | 3.1.1.5 | NTE1 | 22345606
r_2525: ethanolaminephosphotransferase (1-16:1, 2-18:1), ER membrane | diglyceride (1-16:1, 2-18:1) + CDP-ethanolamine => H+ + CMP + phosphatidylethanolamine (1-16:1, 2-18:1) | endoplasmic reticulum membrane | 2.7.8.1, 2.7.8.2 | EPT1 | 22345606
r_2493: PE methyltransferase (1-16:1, 2-18:1), ER membrane | S-adenosyl-L-methionine + phosphatidylethanolamine (1-16:1, 2-18:1) => H+ + S-adenosyl-L-homocysteine + phosphatidyl-N-methylethanolamine (1-16:1, 2-18:1) | endoplasmic reticulum membrane | 2.1.1.17, 2.1.1.71 | CHO2 | 22345606
r_2501: phosphatidyl-N-methylethanolamine methyltransferase (1-16:1, 2-18:1), ER membrane | S-adenosyl-L-methionine + phosphatidyl-N-methylethanolamine (1-16:1, 2-18:1) => H+ + S-adenosyl-L-homocysteine + phosphatidyl-N,N-dimethylethanolamine (1-16:1, 2-18:1) | endoplasmic reticulum membrane | 2.1.1.17, 2.1.1.71 | OPI3 | 22345606
r_2509: phosphatidyl-N,N-dimethylethanolamine methyltransferase (1-16:1, 2-18:1), ER membrane | S-adenosyl-L-methionine + phosphatidyl-N,N-dimethylethanolamine (1-16:1, 2-18:1) => H+ + S-adenosyl-L-homocysteine + phosphatidylcholine (1-16:1, 2-18:1) | endoplasmic reticulum membrane | 2.1.1.17, 2.1.1.71 | OPI3 | 22345606
r_3027: PC phospholipase B (1-16:1, 2-18:1), ER membrane | H2O + phosphatidylcholine (1-16:1, 2-18:1) => H+ + oleate + 1-acylglycerophosphocholine (16:1) | endoplasmic reticulum membrane | 3.1.1.5 | NTE1 | 22345606
r_2526: ethanolaminephosphotransferase (1-18:0, 2-18:1), ER membrane | diglyceride (1-18:0, 2-18:1) + CDP-ethanolamine => H+ + CMP + phosphatidylethanolamine (1-18:0, 2-18:1) | endoplasmic reticulum membrane | 2.7.8.1, 2.7.8.2 | EPT1 | 22345606
r_2494: PE methyltransferase (1-18:0, 2-18:1), ER membrane | S-adenosyl-L-methionine + phosphatidylethanolamine (1-18:0, 2-18:1) => H+ + S-adenosyl-L-homocysteine + phosphatidyl-N-methylethanolamine (1-18:0, 2-18:1) | endoplasmic reticulum membrane | 2.1.1.17, 2.1.1.71 | CHO2 | 22345606
r_2502: phosphatidyl-N-methylethanolamine methyltransferase (1-18:0, 2-18:1), ER membrane | S-adenosyl-L-methionine + phosphatidyl-N-methylethanolamine (1-18:0, 2-18:1) => H+ + S-adenosyl-L-homocysteine + phosphatidyl-N,N-dimethylethanolamine (1-18:0, 2-18:1) | endoplasmic reticulum membrane | 2.1.1.17, 2.1.1.71 | OPI3 | 22345606
r_2510: phosphatidyl-N,N-dimethylethanolamine methyltransferase (1-18:0, 2-18:1), ER membrane | S-adenosyl-L-methionine + phosphatidyl-N,N-dimethylethanolamine (1-18:0, 2-18:1) => H+ + S-adenosyl-L-homocysteine + phosphatidylcholine (1-18:0, 2-18:1) | endoplasmic reticulum membrane | 2.1.1.17, 2.1.1.71 | OPI3 | 22345606
r_3028: PC phospholipase B (1-18:0, 2-18:1), ER membrane | H2O + phosphatidylcholine (1-18:0, 2-18:1) => H+ + oleate + 1-acylglycerophosphocholine (18:0) | endoplasmic reticulum membrane | 3.1.1.5 | NTE1 | 22345606
r_2527: ethanolaminephosphotransferase (1-18:1, 2-18:1), ER membrane | diglyceride (1-18:1, 2-18:1) + CDP-ethanolamine => H+ + CMP + phosphatidylethanolamine (1-18:1, 2-18:1) | endoplasmic reticulum membrane | 2.7.8.1, 2.7.8.2 | EPT1 | 22345606
r_2495: PE methyltransferase (1-18:1, 2-18:1), ER membrane | S-adenosyl-L-methionine + phosphatidylethanolamine (1-18:1, 2-18:1) => H+ + S-adenosyl-L-homocysteine + phosphatidyl-N-methylethanolamine (1-18:1, 2-18:1) | endoplasmic reticulum membrane | 2.1.1.17, 2.1.1.71 | CHO2 | 22345606
r_2503: phosphatidyl-N-methylethanolamine methyltransferase (1-18:1, 2-18:1), ER membrane | S-adenosyl-L-methionine + phosphatidyl-N-methylethanolamine (1-18:1, 2-18:1) => H+ + S-adenosyl-L-homocysteine + phosphatidyl-N,N-dimethylethanolamine (1-18:1, 2-18:1) | endoplasmic reticulum membrane | 2.1.1.17, 2.1.1.71 | OPI3 | 22345606
r_2511: phosphatidyl-N,N-dimethylethanolamine methyltransferase (1-18:1, 2-18:1), ER membrane | S-adenosyl-L-methionine + phosphatidyl-N,N-dimethylethanolamine (1-18:1, 2-18:1) => H+ + S-adenosyl-L-homocysteine + phosphatidylcholine (1-18:1, 2-18:1) | endoplasmic reticulum membrane | 2.1.1.17, 2.1.1.71 | OPI3 | 22345606
r_3029: PC phospholipase B (1-18:1, 2-18:1), ER membrane | H2O + phosphatidylcholine (1-18:1, 2-18:1) => H+ + oleate + 1-acylglycerophosphocholine (18:1) | endoplasmic reticulum membrane | 3.1.1.5 | NTE1 | 22345606
r_2528: cholinephosphotransferase (1-16:0, 2-16:1), ER membrane | diglyceride (1-16:0, 2-16:1) + CDP-choline => H+ + CMP + phosphatidylcholine (1-16:0, 2-16:1) | endoplasmic reticulum membrane | 2.7.8.1, 2.7.8.2 | EPT1 or CPT1 | 22345606
r_2529: cholinephosphotransferase (1-16:1, 2-16:1), ER membrane | diglyceride (1-16:1, 2-16:1) + CDP-choline => H+ + CMP + phosphatidylcholine (1-16:1, 2-16:1) | endoplasmic reticulum membrane | 2.7.8.1, 2.7.8.2 | EPT1 or CPT1 | 22345606
r_2530: cholinephosphotransferase (1-18:0, 2-16:1), ER membrane | diglyceride (1-18:0, 2-16:1) + CDP-choline => H+ + CMP + phosphatidylcholine (1-18:0, 2-16:1) | endoplasmic reticulum membrane | 2.7.8.1, 2.7.8.2 | EPT1 or CPT1 | 22345606
r_2531: cholinephosphotransferase (1-18:1, 2-16:1), ER membrane | diglyceride (1-18:1, 2-16:1) + CDP-choline => H+ + CMP + phosphatidylcholine (1-18:1, 2-16:1) | endoplasmic reticulum membrane | 2.7.8.1, 2.7.8.2 | EPT1 or CPT1 | 22345606
r_2532: cholinephosphotransferase (1-16:0, 2-18:1), ER membrane | diglyceride (1-16:0, 2-18:1) + CDP-choline => H+ + CMP + phosphatidylcholine (1-16:0, 2-18:1) | endoplasmic reticulum membrane | 2.7.8.1, 2.7.8.2 | EPT1 or CPT1 | 22345606
r_2533: cholinephosphotransferase (1-16:1, 2-18:1), ER membrane | diglyceride (1-16:1, 2-18:1) + CDP-choline => H+ + CMP + phosphatidylcholine (1-16:1, 2-18:1) | endoplasmic reticulum membrane | 2.7.8.1, 2.7.8.2 | EPT1 or CPT1 | 22345606
r_2534: cholinephosphotransferase (1-18:0, 2-18:1), ER membrane | diglyceride (1-18:0, 2-18:1) + CDP-choline => H+ + CMP + phosphatidylcholine (1-18:0, 2-18:1) | endoplasmic reticulum membrane | 2.7.8.1, 2.7.8.2 | EPT1 or CPT1 | 22345606
r_2535: cholinephosphotransferase (1-18:1, 2-18:1), ER membrane | diglyceride (1-18:1, 2-18:1) + CDP-choline => H+ + CMP + phosphatidylcholine (1-18:1, 2-18:1) | endoplasmic reticulum membrane | 2.7.8.1, 2.7.8.2 | EPT1 or CPT1 | 22345606
r_3034: PC phospholipase B (1-16:0, 2-16:1), cell envelope | phosphatidylcholine (1-16:0, 2-16:1) + H2O => H+ + 1-acylglycerophosphocholine (16:0) + palmitoleate | cell envelope | 3.1.1.5 | PLB1 | 22345606
r_3042: LPC phospholipase B (16:0), cell envelope | H2O + 1-acylglycerophosphocholine (16:0) => H+ + sn-glycero-3-phosphocholine + palmitate | cell envelope | 3.1.1.5 | PLB1 | 22345606
r_3035: PC phospholipase B (1-16:1, 2-16:1), cell envelope | H2O + phosphatidylcholine (1-16:1, 2-16:1) => H+ + palmitoleate + 1-acylglycerophosphocholine (16:1) | cell envelope | 3.1.1.5 | PLB1 | 22345606
r_3043: LPC phospholipase B (16:1), cell envelope | H2O + 1-acylglycerophosphocholine (16:1) => H+ + sn-glycero-3-phosphocholine + palmitoleate | cell envelope | 3.1.1.5 | PLB1 | 22345606
r_3036: PC phospholipase B (1-18:0, 2-16:1), cell envelope | H2O + phosphatidylcholine (1-18:0, 2-16:1) => H+ + palmitoleate + 1-acylglycerophosphocholine (18:0) | cell envelope | 3.1.1.5 | PLB1 | 22345606
r_3044: LPC phospholipase B (18:0), cell envelope | H2O + 1-acylglycerophosphocholine (18:0) => H+ + sn-glycero-3-phosphocholine + stearate | cell envelope | 3.1.1.5 | PLB1 | 22345606
r_3037: PC phospholipase B (1-18:1, 2-16:1), cell envelope | H2O + phosphatidylcholine (1-18:1, 2-16:1) => H+ + palmitoleate + 1-acylglycerophosphocholine (18:1) | cell envelope | 3.1.1.5 | PLB1 | 22345606
r_3045: LPC phospholipase B (18:1), cell envelope | H2O + 1-acylglycerophosphocholine (18:1) => H+ + sn-glycero-3-phosphocholine + oleate | cell envelope | 3.1.1.5 | PLB1 | 22345606
r_3038: PC phospholipase B (1-16:0, 2-18:1), cell envelope | H2O + phosphatidylcholine (1-16:0, 2-18:1) => H+ + 1-acylglycerophosphocholine (16:0) + oleate | cell envelope | 3.1.1.5 | PLB1 | 22345606
r_3039: PC phospholipase B (1-16:1, 2-18:1), cell envelope | H2O + phosphatidylcholine (1-16:1, 2-18:1) => H+ + 1-acylglycerophosphocholine (16:1) + oleate | cell envelope | 3.1.1.5 | PLB1 | 22345606
r_3040: PC phospholipase B (1-18:0, 2-18:1), cell envelope | H2O + phosphatidylcholine (1-18:0, 2-18:1) => H+ + 1-acylglycerophosphocholine (18:0) + oleate | cell envelope | 3.1.1.5 | PLB1 | 22345606
r_3041: PC phospholipase B (1-18:1, 2-18:1), cell envelope | H2O + phosphatidylcholine (1-18:1, 2-18:1) => H+ + 1-acylglycerophosphocholine (18:1) + oleate | cell envelope | 3.1.1.5 | PLB1 | 22345606
r_3046: PE phospholipase B (1-16:0, 2-16:1), cell envelope | H2O + phosphatidylethanolamine (1-16:0, 2-16:1) => H+ + palmitoleate + 1-acylglycerophosphoethanolamine (16:0) | cell envelope | 3.1.1.5 | PLB2 or PLB1 | 22345606
r_3054: LPE phospholipase B (16:0), cell envelope | H2O + 1-acylglycerophosphoethanolamine (16:0) => H+ + palmitate + sn-glycero-3-phosphoethanolamine | cell envelope | 3.1.1.5 | PLB2 or PLB1 | 22345606
r_3047: PE phospholipase B (1-16:1, 2-16:1), cell envelope | H2O + phosphatidylethanolamine (1-16:1, 2-16:1) => H+ + palmitoleate + 1-acylglycerophosphoethanolamine (16:1) | cell envelope | 3.1.1.5 | PLB2 or PLB1 | 22345606
r_3055: LPE phospholipase B (16:1), cell envelope | H2O + 1-acylglycerophosphoethanolamine (16:1) => H+ + palmitoleate + sn-glycero-3-phosphoethanolamine | cell envelope | 3.1.1.5 | PLB2 or PLB1 | 22345606
r_3048: PE phospholipase B (1-18:0, 2-16:1), cell envelope | H2O + phosphatidylethanolamine (1-18:0, 2-16:1) => H+ + palmitoleate + 1-acylglycerophosphoethanolamine (18:0) | cell envelope | 3.1.1.5 | PLB2 or PLB1 | 22345606
r_3056: LPE phospholipase B (18:0), cell envelope | H2O + 1-acylglycerophosphoethanolamine (18:0) => H+ + stearate + sn-glycero-3-phosphoethanolamine | cell envelope | 3.1.1.5 | PLB2 or PLB1 | 22345606
r_3049: PE phospholipase B (1-18:1, 2-16:1), cell envelope | H2O + phosphatidylethanolamine (1-18:1, 2-16:1) => H+ + palmitoleate + 1-acylglycerophosphoethanolamine (18:1) | cell envelope | 3.1.1.5 | PLB2 or PLB1 | 22345606
r_3057: LPE phospholipase B (18:1), cell envelope | H2O + 1-acylglycerophosphoethanolamine (18:1) => H+ + oleate + sn-glycero-3-phosphoethanolamine | cell envelope | 3.1.1.5 | PLB2 or PLB1 | 22345606
r_3050: PE phospholipase B (1-16:0, 2-18:1), cell envelope | H2O + phosphatidylethanolamine (1-16:0, 2-18:1) => H+ + oleate + 1-acylglycerophosphoethanolamine (16:0) | cell envelope | 3.1.1.5 | PLB2 or PLB1 | 22345606
r_3051: PE phospholipase B (1-16:1, 2-18:1), cell envelope | H2O + phosphatidylethanolamine (1-16:1, 2-18:1) => H+ + oleate + 1-acylglycerophosphoethanolamine (16:1) | cell envelope | 3.1.1.5 | PLB2 or PLB1 | 22345606
r_3052: PE phospholipase B (1-18:0, 2-18:1), cell envelope | H2O + phosphatidylethanolamine (1-18:0, 2-18:1) => H+ + oleate + 1-acylglycerophosphoethanolamine (18:0) | cell envelope | 3.1.1.5 | PLB2 or PLB1 | 22345606
r_3053: PE phospholipase B (1-18:1, 2-18:1), cell envelope | H2O + phosphatidylethanolamine (1-18:1, 2-18:1) => H+ + oleate + 1-acylglycerophosphoethanolamine (18:1) | cell envelope | 3.1.1.5 | PLB2 or PLB1 | 22345606
r_3058: PS phospholipase B (1-16:0, 2-16:1), cell envelope | H2O + phosphatidyl-L-serine (1-16:0, 2-16:1) => H+ + palmitoleate + 1-acylglycerophosphoserine (16:0) | cell envelope | 3.1.1.5 | PLB2 or PLB3 | 22345606
r_3066: LPS phospholipase B (16:0), cell envelope | H2O + 1-acylglycerophosphoserine (16:0) => H+ + palmitate + sn-glycero-3-phosphoserine | cell envelope | 3.1.1.5 | PLB2 or PLB3 | 22345606
r_3059: PS phospholipase B (1-16:1, 2-16:1), cell envelope | H2O + phosphatidyl-L-serine (1-16:1, 2-16:1) => H+ + palmitoleate + 1-acylglycerophosphoserine (16:1) | cell envelope | 3.1.1.5 | PLB2 or PLB3 | 22345606
r_3067: LPS phospholipase B (16:1), cell envelope | H2O + 1-acylglycerophosphoserine (16:1) => H+ + palmitoleate + sn-glycero-3-phosphoserine | cell envelope | 3.1.1.5 | PLB2 or PLB3 | 22345606
r_3060: PS phospholipase B (1-18:0, 2-16:1), cell envelope | H2O + phosphatidyl-L-serine (1-18:0, 2-16:1) => H+ + palmitoleate + 1-acylglycerophosphoserine (18:0) | cell envelope | 3.1.1.5 | PLB2 or PLB3 | 22345606
r_3068: LPS phospholipase B (18:0), cell envelope | H2O + 1-acylglycerophosphoserine (18:0) => H+ + stearate + sn-glycero-3-phosphoserine | cell envelope | 3.1.1.5 | PLB2 or PLB3 | 22345606
r_3061: PS phospholipase B (1-18:1, 2-16:1), cell envelope | H2O + phosphatidyl-L-serine (1-18:1, 2-16:1) => H+ + palmitoleate + 1-acylglycerophosphoserine (18:1) | cell envelope | 3.1.1.5 | PLB2 or PLB3 | 22345606
r_3069: LPS phospholipase B (18:1), cell envelope | H2O + 1-acylglycerophosphoserine (18:1) => H+ + oleate + sn-glycero-3-phosphoserine | cell envelope | 3.1.1.5 | PLB2 or PLB3 | 22345606
r_3062: PS phospholipase B (1-16:0, 2-18:1), cell envelope | H2O + phosphatidyl-L-serine (1-16:0, 2-18:1) => H+ + oleate + 1-acylglycerophosphoserine (16:0) | cell envelope | 3.1.1.5 | PLB2 or PLB3 | 22345606
r_3063: PS phospholipase B (1-16:1, 2-18:1), cell envelope | H2O + phosphatidyl-L-serine (1-16:1, 2-18:1) => H+ + oleate + 1-acylglycerophosphoserine (16:1) | cell envelope | 3.1.1.5 | PLB2 or PLB3 | 22345606
r_3064: PS phospholipase B (1-18:0, 2-18:1), cell envelope | H2O + phosphatidyl-L-serine (1-18:0, 2-18:1) => H+ + oleate + 1-acylglycerophosphoserine (18:0) | cell envelope | 3.1.1.5 | PLB2 or PLB3 | 22345606
r_3065: PS phospholipase B (1-18:1, 2-18:1), cell envelope | H2O + phosphatidyl-L-serine (1-18:1, 2-18:1) => H+ + oleate + 1-acylglycerophosphoserine (18:1) | cell envelope | 3.1.1.5 | PLB2 or PLB3 | 22345606
r_3070: PI phospholipase B (1-16:0, 2-16:1), cell envelope | 1-phosphatidyl-1D-myo-inositol (1-16:0, 2-16:1) + H2O => H+ + palmitoleate + 1-acylglycerophosphoinositol (16:0) | cell envelope | 3.1.1.5 | PLB3 | 22345606
r_3078: LPI phospholipase B (16:0), cell envelope | H2O + 1-acylglycerophosphoinositol (16:0) => 2 H+ + palmitate + 1-(sn-glycero-3-phospho)-1D-myo-inositol | cell envelope | 3.1.1.5 | PLB3 | 22345606
r_3071: PI phospholipase B (1-16:1, 2-16:1), cell envelope | 1-phosphatidyl-1D-myo-inositol (1-16:1, 2-16:1) + H2O => H+ + palmitoleate + 1-acylglycerophosphoinositol (16:1) | cell envelope | 3.1.1.5 | PLB3 | 22345606
r_3079: LPI phospholipase B (16:1), cell envelope | H2O + 1-acylglycerophosphoinositol (16:1) => 2 H+ + palmitoleate + 1-(sn-glycero-3-phospho)-1D-myo-inositol | cell envelope | 3.1.1.5 | PLB3 | 22345606
r_3072: PI phospholipase B (1-18:0, 2-16:1), cell envelope | 1-phosphatidyl-1D-myo-inositol (1-18:0, 2-16:1) + H2O => H+ + palmitoleate + 1-acylglycerophosphoinositol (18:0) | cell envelope | 3.1.1.5 | PLB3 | 22345606
r_3080: LPI phospholipase B (18:0), cell envelope | H2O + 1-acylglycerophosphoinositol (18:0) => 2 H+ + stearate + 1-(sn-glycero-3-phospho)-1D-myo-inositol | cell envelope | 3.1.1.5 | PLB3 | 22345606
r_3073: PI phospholipase B (1-18:1, 2-16:1), cell envelope | 1-phosphatidyl-1D-myo-inositol (1-18:1, 2-16:1) + H2O => H+ + palmitoleate + 1-acylglycerophosphoinositol (18:1) | cell envelope | 3.1.1.5 | PLB3 | 22345606
r_3081: LPI phospholipase B (18:1), cell envelope | H2O + 1-acylglycerophosphoinositol (18:1) => 2 H+ + oleate + 1-(sn-glycero-3-phospho)-1D-myo-inositol | cell envelope | 3.1.1.5 | PLB3 | 22345606
r_3074: PI phospholipase B (1-16:0, 2-18:1), cell envelope | 1-phosphatidyl-1D-myo-inositol (1-16:0, 2-18:1) + H2O => H+ + oleate + 1-acylglycerophosphoinositol (16:0) | cell envelope | 3.1.1.5 | PLB3 | 22345606
r_3075: PI phospholipase B (1-16:1, 2-18:1), cell envelope | 1-phosphatidyl-1D-myo-inositol (1-16:1, 2-18:1) + H2O => H+ + oleate + 1-acylglycerophosphoinositol (16:1) | cell envelope | 3.1.1.5 | PLB3 | 22345606
r_3076: PI phospholipase B (1-18:0, 2-18:1), cell envelope | 1-phosphatidyl-1D-myo-inositol (1-18:0, 2-18:1) + H2O => H+ + oleate + 1-acylglycerophosphoinositol (18:0) | cell envelope | 3.1.1.5 | PLB3 | 22345606
r_3077: PI phospholipase B (1-18:1, 2-18:1), cell envelope | 1-phosphatidyl-1D-myo-inositol (1-18:1, 2-18:1) + H2O => H+ + oleate + 1-acylglycerophosphoinositol (18:1) | cell envelope | 3.1.1.5 | PLB3 | 22345606
r_3104: PC phospholipase D (1-16:0, 2-16:1), cell envelope | H+ + phosphatidylcholine (1-16:0, 2-16:1) + H2O => choline + phosphatidate (1-16:0, 2-16:1) | cell envelope | 3.1.4.4 | SPO14 | 22345606
r_3105: PC phospholipase D (1-16:1, 2-16:1), cell envelope | H+ + H2O + phosphatidylcholine (1-16:1, 2-16:1) => choline + phosphatidate (1-16:1, 2-16:1) | cell envelope | 3.1.4.4 | SPO14 | 22345606
r_3106: PC phospholipase D (1-18:0, 2-16:1), cell envelope | H+ + H2O + phosphatidylcholine (1-18:0, 2-16:1) => choline + phosphatidate (1-18:0, 2-16:1) | cell envelope | 3.1.4.4 | SPO14 | 22345606
r_3107: PC phospholipase D (1-18:1, 2-16:1), cell envelope | H+ + H2O + phosphatidylcholine (1-18:1, 2-16:1) => choline + phosphatidate (1-18:1, 2-16:1) | cell envelope | 3.1.4.4 | SPO14 | 22345606
r_3108: PC phospholipase D (1-16:0, 2-18:1), cell envelope | H+ + H2O + phosphatidylcholine (1-16:0, 2-18:1) => choline + phosphatidate (1-16:0, 2-18:1) | cell envelope | 3.1.4.4 | SPO14 | 22345606
r_3109: PC phospholipase D (1-16:1, 2-18:1), cell envelope | H+ + H2O + phosphatidylcholine (1-16:1, 2-18:1) => choline + phosphatidate (1-16:1, 2-18:1) | cell envelope | 3.1.4.4 | SPO14 | 22345606
r_3110: PC phospholipase D (1-18:0, 2-18:1), cell envelope | H+ + H2O + phosphatidylcholine (1-18:0, 2-18:1) => choline + phosphatidate (1-18:0, 2-18:1) | cell envelope | 3.1.4.4 | SPO14 | 22345606
r_3111: PC phospholipase D (1-18:1, 2-18:1), cell envelope | H+ + H2O + phosphatidylcholine (1-18:1, 2-18:1) => choline + phosphatidate (1-18:1, 2-18:1) | cell envelope | 3.1.4.4 | SPO14 | 22345606
r_4309: Putative esterase YMR210W (EC 3.1.1.-) | H2O + 1-oleoyl-sn-glycerol => glycerol + H+ + oleate | cytoplasm | 3.1.1.- | MGL2 | -
r_0490: glycerol-3-phosphate dehydrogenase (fad) | FAD + glycerol 3-phosphate + H+ => dihydroxyacetone phosphate + FADH2 | mitochondrion | 1.1.5.3 | GUT2 | -
r_0492: glycerol-3-phosphate dehydrogenase (NAD) | dihydroxyacetone phosphate + H+ + NADH => glycerol 3-phosphate + NAD | mitochondrion | 1.1.1.8 | GPD2 | -